Organism: Homo sapiens
Source: DEPOD

Protein substrates and sites (3):
- CTNNB1 (catenin beta 1): Tyr-142 VNLINyQDDAE (in vitro); PMID 27255161
- MAPK3 (mitogen-activated protein kinase 3): NULL (in vitro); PMID 15147733
- MBP (myelin basic protein): NULL (in vitro); PMID 15281913

Phosphatase: DUSP23 (dual specificity phosphatase 23)
